5-methoxycarbonylmethyl-2-thiouridine-tRNA biosynthesis in Coccidioides immitis (strain RS) (Valley fever fungus)

Class: tRNA modification

Member: Cytoplasmic tRNA 2-thiolation protein 2, gene NCS2, UniProt Q1DK31
  Location: Cytoplasm
  Function: Plays a central role in 2-thiolation of mcm(5)S(2)U at tRNA wobble positions of tRNA(Lys), tRNA(Glu) and tRNA(Gln). May act by forming a heterodimer with NCS6 that ligates sulfur from thiocarboxylated URM1 onto the uridine of tRNAs at wobble position. Prior mcm(5) tRNA modification by the elongator complex is required for 2-thiolation. May also be involved in protein urmylation.
  Evidence for the pathway: by sequence model
Member: Ubiquitin-related modifier 1, gene URM1, UniProt Q1E493
  Location: Cytoplasm
  Function: Acts as a sulfur carrier required for 2-thiolation of mcm(5)S(2)U at tRNA wobble positions of cytosolic tRNA(Lys), tRNA(Glu) and tRNA(Gln). Serves as sulfur donor in tRNA 2-thiolation reaction by being thiocarboxylated (-COSH) at its C-terminus by the MOCS3 homolog UBA4. The sulfur is then transferred to tRNA to form 2-thiolation of mcm(5)S(2)U. Prior mcm(5) tRNA modification by the elongator complex is required for 2-thiolation. Also acts as a ubiquitin-like protein (UBL) that is covalently conjugated via an isopeptide bond to lysine residues of target proteins such as AHP1. The thiocarboxylated form serves as substrate for conjugation and oxidative stress specifically induces the formation of UBL-protein conjugates.
  Evidence for the pathway: by sequence model
